Chrnb1 (MGI:MGI:87890)
GO-CAM causal activity model. Organism: Mus musculus.

Annotated activities:
- Chrnb1 has acetylcholine-gated monoatomic cation-selective channel activity [genetic interaction: PMID 8798466]
- Chrnb1 acts causally upstream of or within regulation of membrane potential [genetic interaction: PMID 2383398]
- Chrnb1 has protein binding; input Chrng [physical interaction: PMID 8798466]
- Chrnb1 has protein binding; input Canx [physical interaction: PMID 8798466]
- Chrnb1 has protein binding; input Chrnd [physical interaction: PMID 8798466]
Other statements:
- Chrnb1 (contributes to acetylcholine-gated monoatomic cation-selective channel activity) [genetic interaction: PMID 2383398]
- Chrnb1 (located in plasma membrane) [direct assay: PMID 12388596]
- Chrnb1 (part of acetylcholine-gated channel complex) [direct assay: PMID 8798466]